palacaparib
Type: synthetic organic

Targets:
poly(ADP-ribose) polymerase 1 [PARP1] (inhibitor, inhibition, selective; pIC50 8.3; human)
poly(ADP-ribose) polymerase 2 [PARP2] (inhibitor, inhibition; pIC50 4.0; human)